Curated chemical-gene interactions, Comparative Toxicogenomics Database
Organism: Homo sapiens

Interactions in context:
- [the compound co-treated with ESR1 protein] results in increased expression of HSP90B1 protein (PMID 19269315)
- [the compound co-treated with ESR1 protein] results in increased expression of HSPA5 protein (PMID 19269315)

Compound: mequinol (MeSH C009760)
